Alanine--glyoxylate aminotransferase 1 (AGX1, YFL030W, UniProt P43567)

Organism: Saccharomyces cerevisiae S288C
EC: 2.6.1.44
General function: Involved in metabolic process
Specific function: Has alanine:glyoxylate aminotransferase activity

Reactions
Glyoxylic acid + L-Alanine => Pyruvic acid + Glycine

Pathways
glycine metabolism (PW002398); Alanine, aspartate and glutamate metabolism (ec00250); Glycine, serine and threonine metabolism (ec00260)

Metabolites
Glycine; Glyoxylic acid; L-Alanine; Pyruvic acid

Gene Ontology
Function: catalytic activity; binding; cofactor binding; pyridoxal phosphate binding
Process: metabolic process

References
PMID 7670463, PMID 3933486, PMID 14562106, PMID 14745783, PMID 16226833